Relations of Homo sapiens TEX28 in Comparative Toxicogenomics Database, through Pathway Commons

TEX28 is affected by FR900359 [PMID 37730182]; Lactic Acid [PMID 30851411]; Resveratrol [PMID 23557933]; valproic acid [PMID 29154799].